# Sphingomyelin phosphodiesterase
Class: enzyme

Members:
- sphingomyelin phosphodiesterase 1: SMPD1 (sphingomyelin phosphodiesterase 1)
- sphingomyelin phosphodiesterase 2: SMPD2 (sphingomyelin phosphodiesterase 2)
- sphingomyelin phosphodiesterase 3: SMPD3 (sphingomyelin phosphodiesterase 3)
- sphingomyelin phosphodiesterase 4: SMPD4 (sphingomyelin phosphodiesterase 4)
- sphingomyelin phosphodiesterase acid-like 3A: SMPDL3A (sphingomyelin phosphodiesterase acid like 3A)
- sphingomyelin phosphodiesterase acid-like 3B: SMPDL3B (sphingomyelin phosphodiesterase acid like 3B)